EC 3.1.21.B1: endonuclease Q (BRENDA)
Reaction: endonucleolytic cleavage of the phosphodiester bond 5' from deoxyinosine, forming a 5'-phosphate terminus and a 3'-hydroxyl terminus. DNAs containing deoxyuridine, 7-deaza-2'-deoxyxanthosine or an apurinic/apyrimidinic site are also cleaved
Class: Hydrolases > Acting on ester bonds > Endodeoxyribonucleases producing 5'-phosphomonoesters
Synonyms: EndoQ, PF1551, PfuEndoQ, TK0887

Shiraishi, M.; Ishino, S.; Yamagami, T.; Egashira, Y.; Kiyonari, S.; Ishino, Y. A novel endonuclease that may be responsible for damaged DNA base repair in Pyrococcus furiosus (2015), Nucleic Acids Res., 43, 2853-2863.
Organisms: Pyrococcus furiosus, Thermococcus kodakarensis
Protein: PF1551 (Q8U0N5) [Pyrococcus furiosus]; TK0887 (Q5JI33) [Thermococcus kodakarensis]
Natural substrates and products: deoxyinosine-containing DNA + H2O -> ? (the enzyme cleaves the phosphodiester bond 5' from deoxyinosine. The enzyme is an endonuclease that functions in a repair process for damaged bases in archaeal cells) [Pyrococcus furiosus, Thermococcus kodakarensis]
Substrates and products: 7-deaza-2'-deoxyxanthosine-containing DNA + H2O -> ? (normal ssDNA, dsDNA and the DNA containing a G/T mismatch are completely resistant to the cleavage reaction. The lengths of the products indicate that PfuEndoQ cleaves DNA on the 5'-side of the lesions) [Pyrococcus furiosus]; 7-deaza-2'-deoxyxanthosine-containing DNA + H2O -> ? (the enzyme cleaves a ligatable nick (5'-phosphate and 3'-hydroxyl termini) on substrates after the cleavage) [Thermococcus kodakarensis]; apurinic/apyrimidinic site-containing DNA + H2O -> ? (normal ssDNA, dsDNA and the DNA containing a G/T mismatch are completely resistant to the cleavage reaction. The lengths of the products indicate that PfuEndoQ cleaves DNA on the 5'-side of the lesions) [Pyrococcus furiosus]; apurinic/apyrimidinic site-containing DNA + H2O -> ? (the enzyme cleaves a ligatable nick (5'-phosphate and 3'-hydroxyl termini) on substrates after the cleavage) [Thermococcus kodakarensis]; deoxyinosine-containing DNA + H2O -> ? (the enzyme cleaves the phosphodiester bond 5' from deoxyinosine) [Thermococcus kodakarensis]; deoxyinosine-containing DNA + H2O -> ? (the enzyme cleaves the phosphodiester bond 5' from deoxyinosine. The normal ssDNA, dsDNA and the DNA containing a G/T mismatch are completely resistant to the cleavage reaction. The lengths of the products indicate that PfuEndoQ cleaves DNA on the 5'-side of the lesions) [Pyrococcus furiosus]; deoxyuridine-containing DNA + H2O -> ? (normal ssDNA, dsDNA and the DNA containing a G/T mismatch are completely resistant to the cleavage reaction. The lengths of the products indicate that PfuEndoQ cleaves DNA on the 5'-side of the lesions) [Pyrococcus furiosus]; deoxyuridine-containing DNA + H2O -> ? (the enzyme cleaves a ligatable nick (5'-phosphate and 3'-hydroxyl termini) on substrates after the cleavage) [Thermococcus kodakarensis]
Subunits: x * 48080, calculated from sequence [Thermococcus kodakarensis]; x * 47653, calculated from sequence [Pyrococcus furiosus]
Molecular weight: 47653 Da (x * 47653, calculated from sequence) [Pyrococcus furiosus]; 48080 Da (x * 48080, calculated from sequence) [Thermococcus kodakarensis]
pH optimum: 8 (assay at) [Pyrococcus furiosus, Thermococcus kodakarensis]
Temperature optimum: 75 °C (assay at) [Pyrococcus furiosus, Thermococcus kodakarensis]
Cloning: expression in Escherichia coli [Pyrococcus furiosus, Thermococcus kodakarensis]
Names used: EndoQ [Pyrococcus furiosus, Thermococcus kodakarensis]; PF1551 (locus name) [Pyrococcus furiosus]; TK0887 (locus name) [Thermococcus kodakarensis]

Ishino, S.; Makita, N.; Shiraishi, M.; Yamagami, T.; Ishino, Y. EndoQ and EndoV work individually for damaged DNA base repair in Pyrococcus furiosus (2015), Biochimie, 118, 264-269.
Organisms: Pyrococcus furiosus
Protein: PF1551 (Q8U0N5)
Natural substrates and products: deoxyinosine-containing deoxyoligonucleotide + H2O -> ? (the enzyme is involved in damaged DNA repair)
Substrates and products: deoxyinosine-containing deoxyoligonucleotide + H2O -> ? (endonucleolytic cleavage of the phosphodiester bond 5' from deoxyinosine)
Function: physiological function (the enzyme is involved in damaged DNA repair. EndoQ predominately functions over EndoV (EC 3.1.21.7) to start the process of damaged base repair in Pyrococcus furiosus cells)
Subunits: x * 47653, calculated from sequence
Molecular weight: 47653 Da (x * 47653, calculated from sequence)
pH optimum: 9.5
pH range: 8.5-9.5 (pH 8.5: about 60% of maximal activity, pH 9.5: optimum, pH 10.0: less than 19% of maximal activity)
Temperature optimum: 75 °C
Temperature range: 70-80 °C (70°C: about 50% of maximal activity, 80°C: about 35% of maximal activity)
pI: 8.1 (calculated from sequence)
Cloning: overexpression in Escherichia coli
Names used: EndoQ; PF1551 (locus name); PfuEndoQ

Shiraishi, M.; Ishino, S.; Cann, I.; Ishino, Y. A functional endonuclease Q exists in the bacterial domain identification and characterization of endonuclease Q from Bacillus pumilus (2017), Biosci. Biotechnol. Biochem., 81, 931-937 .
Organisms: Bacillus pumilus
Protein: A0A3G1H3K8
Natural substrates and products: DNA + H2O -> ? (the enzyme recognizes uracil, xanthine, and the AP site in DNA, and is probably involved in a specific repair process for damaged bases)
Substrates and products: DNA + H2O -> ? (the enzyme exhibits cleavage activity on DNA substrates containing deoxyuridine (dU), deoxyinosine (dI), and AP sites generating 23, 24, 24-nt-fragment, respectively, corresponding to the damaged site both in dsDNA and ssDNA. Cleavage products are not detected when normal DNA is used as substrate)
Function: physiological function (the enzyme recognizes uracil, xanthine, and the AP site in DNA, and is probably involved in a specific repair process for damaged bases)
Names used: BpuEndoQ

Shiraishi, M.; Ishino, S.; Yoshida, K.; Yamagami, T.; Cann, I.; Ishino, Y. PCNA is involved in the EndoQ-mediated DNA repair process in Thermococcales (2016), Sci. Rep., 6, 25532 .
Organisms: Pyrococcus furiosus, Pyrococcus furiosus ATCC 43587, Thermococcus kodakarensis
Protein: PF1551 (Q8U0N5) [Pyrococcus furiosus, Pyrococcus furiosus ATCC 43587]; TK0887 (Q5JI33) [Thermococcus kodakarensis]
Substrates and products: DNA + H2O -> ? (the enzyme recognizes uracil, abasic site and xanthine, as well as hypoxanthine, and cuts the phosphodiester bond at their 5' sides) [Pyrococcus furiosus, Thermococcus kodakarensis, Pyrococcus furiosus ATCC 43587]
Activators (+): proliferating cell nuclear antigen (activity is enhanced by addition of Proliferating Cell Nuclear Antigen (PCNA) in vitro. The physical interaction between the two proteins through a PIP-motif of EndoQ and the toroidal structure of PCNA are critical for the stimulation of the endonuclease activity) [Pyrococcus furiosus, Thermococcus kodakarensis]
Names used: EndoQ [Pyrococcus furiosus, Thermococcus kodakarensis]

Shiraishi, M.; Ishino, S.; Heffernan, M.; Cann, I.; Ishino, Y. The mesophilic archaeon Methanosarcina acetivorans counteracts uracil in DNA with multiple enzymes EndoQ, ExoIII, and UDG (2018), Sci. Rep., 8, 15791 .
Organisms: Methanosarcina acetivorans, Methanosarcina acetivorans ATCC 35395
Protein: MA_0641 (Q8TT02) [Methanosarcina acetivorans, Methanosarcina acetivorans ATCC 35395]
Substrates and products: DNA + H2O -> ? (the enzyme recognizes and cleaves the DNA containing dU, deoxyinosine (dI), and apurinic/apyrimidinic site in DNA generating 23-, 24-, and 24-nucleotide fragments, respectively. EndoQ incises the DNA backbone at the 5'-sides of the damaged sites) [Methanosarcina acetivorans, Methanosarcina acetivorans ATCC 35395]
Function: physiological function (the enzyme appears to be involved in the repair of dU, dI, and apurinic/apyrimidinic sites) [Methanosarcina acetivorans]
Variants: D192A (inactive mutant enzyme EndoQ) [Methanosarcina acetivorans]
pH optimum: 7 (assay at) [Methanosarcina acetivorans]
Temperature optimum: 37 °C (assay at) [Methanosarcina acetivorans]
Cloning: expression in Escherichia coli [Methanosarcina acetivorans]
Names used: EndoQ [Methanosarcina acetivorans]